4-(3-pyridyl)-butanoate (cpd22104) in ModelSEED biochemistry

formula C9H10NO2, charge -1, mass 165.0; SMILES O=C([O-])CCCc1cccnc1; InChIKey MFYZACBRKCFXDV-UHFFFAOYSA-M

Synonyms: 4-(3-pyridyl)-butanoic acid

MetaCyc 4-3-PYRIDYL-BUTANOATE

Formed in:
- 2 H+ + 4-(3-pyridyl)-3-butenoate <=> 4-(3-pyridyl)-butanoate (rxn26792)
Consumed in:
- 4-(3-pyridyl)-butanoate => 2-(3-pyridyl)acetic acid (rxn26793)
- 4-(3-pyridyl)-butanoate + Acceptor <=> 4-(3-pyridyl)-3-butenoate + Donor-H2 (rxn40769, EC 1.1.-.-)